Organism: Homo sapiens

Regulation collected from pathway and interaction resources:
FBXO22 (F-box only protein 22) inhibits [this gene product] [SIGNOR; PMID 31257023]
RBCK1 (RanBP-type and C3HC4-type zinc finger-containing protein 1) inhibits [this gene product] [HPRD, SIGNOR; PMID 17682061]
AR (Androgen receptor) regulates transcription of [this gene product] [HTRIdb; PMID 20610535]
BRCA1 (Breast cancer type 1 susceptibility protein) induces transcription of [this gene product] [TRRUST; PMID 14576433]
EZH2 (Histone-lysine N-methyltransferase EZH2) induces transcription of [this gene product] [ExTRI, NTNU.Curated; PMID 24395801]
FOXP3 (Forkhead box protein P3) regulates transcription of [this gene product] [HTRIdb; PMID 20554955]
GATA1 (Erythroid transcription factor) induces transcription of [this gene product] [TRRUST, DoRothEA confidence D; PMID 16492768]
NFE2L2 (Nuclear factor erythroid 2-related factor 2) induces transcription of [this gene product] [ExTRI, NTNU.Curated; PMID 21812759]
Transcription factors without a cited paper, each regulates transcription of [this gene product]: E2F4 [PAZAR, RegNetwork, TRED, DoRothEA confidence A]
Transcription factors without a cited paper, each induces transcription of [this gene product]: SP1 [TFactS]
hsa-miR-155-5p targets the mRNA of [this gene product] [miRTarBase, miRecords; PMID 17881434, 18299402, 18367535, 19193853, 21541331, 37371773]
hsa-let-7d targets the mRNA of [this gene product] [miRTarBase; PMID 35365456]
hsa-miR-196a-5p targets the mRNA of [this gene product] [miRTarBase; PMID 20127796]
hsa-miR-330 targets the mRNA of [this gene product] [miRTarBase; PMID 32665904]
hsa-miR-330-5p targets the mRNA of [this gene product] [miRTarBase; PMID 32665904]
Binding partners, no direction known: ATF2 [HINT, IntAct; PMID 20102225, 33961781, 23661758]; ATF7 [HINT, IntAct; PMID 20102225, 33961781]; [this gene product] [BioGRID, HINT, Lit-BM-17; PMID 11069897, 8887638]; BRCA1 [HINT, Lit-BM-17, SPIKE; PMID 11301010, 15125843, 15242590, 16391231, 17525340, 17664283, 19369211, 25252691, 16713569, 18369654]; DYNLL1 [HINT, IntAct; PMID 33961781, 35271311, 35914814]; HMMR [HINT, Lit-BM-17; PMID 15809329, 33961781, 19011633, 26496610]; MAFB [HINT, IntAct; PMID 20102225, 33961781, 23661758]; MAFF [HINT, IntAct, Lit-BM-17; PMID 26496610, 33961781, 23661758, 26186194]; MAFG [HINT, IntAct, Lit-BM-17; PMID 20102225, 26496610, 33961781, 23661758, 19011633]; TOPBP1 [SPIKE; PMID 18369654]

Intercellular roles and location: intracellular

Target: BACH1
Identifier: O14867
Protein name: Transcription regulator protein BACH1